Pathway figure: DUI phenomenon (primarily involving mitochondria)
Paper: Gatekeepers of the Germ Line: How Mitochondria Shape Reproductive Evolution in Metazoans. Yu-Tong Sun, et al. Biology (Basel). 2025 Dec;14(12). PMC12730909, F2
Possible Homo sapiens genes, matched automatically to the figure's text: PTGER2, PTGS2, MTCO2P12, MIR184, NR0B1

Caption: Schematic diagram of the DUI phenomenon (primarily involving mitochondria). Blue represents paternal mitochondria and the genetic pathway, while red represents maternal mitochondria and the genetic pathway. Solid lines represent actual/evidence-proven pathways and mechanisms, while dashed lines represent possible/unproven/speculated pathways and mechanisms. Sex-linked smithRNA may affect germ cells by influencing gonadal development. N: nuclear
